Pathway: riboflavin biosynthesis
Organism: Salmonella paratyphi B (strain ATCC BAA-1250 / SPB7)

Class: Cofactor biosynthesis

Sub-pathway: 2-hydroxy-3-oxobutyl phosphate from D-ribulose 5-phosphate
Step 1 of 1: 3,4-dihydroxy-2-butanone 4-phosphate synthase, gene ribB (SPAB_03988), UniProt A9N5X2, EC 4.1.99.12
  D-ribulose 5-phosphate = (2S)-2-hydroxy-3-oxobutyl phosphate + formate + H(+) [RHEA:18457]
  Cofactors: Mg(2+), Mn(2+)
  Evidence for the pathway: by sequence model
